A KEGG ortholog group

## Reactions catalysed
* Geranylgeranyl diphosphate <=> Taxa-4(5),11(12)-diene + Diphosphate (R06305)

## Pathways
* Diterpenoid biosynthesis (map00904)
* Metabolic pathways (map01100)
* Biosynthesis of secondary metabolites (map01110)

## Functional classification
* Enzymes > 4. Lyases > 4.2  Carbon-oxygen lyases > 4.2.3  Acting on phosphates > 4.2.3.17  this ortholog

The ortholog described above: taxadiene synthase
KEGG ortholog K12921
Symbol: TDC1
EC: 4.2.3.17

## Cross-references
* GO: 0050553

## References
* Wildung MR and Croteau R. A cDNA clone for taxadiene synthase, the diterpene cyclase that catalyzes the committed step of taxol biosynthesis. J Biol Chem 271:9201-4 (1996) PMID:8621577
